TAE1 (SGD:S000000465)
GO-CAM causal activity model. Organism: Saccharomyces cerevisiae S288C.

Annotated activities:
- TAE1 has N-terminal protein N-methyltransferase activity; input RPL12B [mutant phenotype: PMID 20481588]
- TAE1 has N-terminal protein N-methyltransferase activity; input RPS25B [mutant phenotype: PMID 20481588]
- TAE1 has N-terminal protein N-methyltransferase activity [direct assay: PMID 20481588]
- TAE1 has N-terminal protein N-methyltransferase activity; input RPL12A [mutant phenotype: PMID 20481588]
- TAE1 has N-terminal protein N-methyltransferase activity; input RPS25A [mutant phenotype: PMID 20481588]
- TAE1 acts in cytoplasmic translation [genetic interaction: PMID 19055778]
- TAE1 acts in N-terminal peptidyl-proline dimethylation [mutant phenotype: PMID 20481588]
Other statements:
- TAE1 (located in cytoplasm) [high throughput direct assay: PMID 14562095]
- TAE1 (located in cytosol) [direct assay: PMID 20481588]